A compound

Properties
Formula: C19H16Cl2N2O4S
Exact mass: 438.0208
Mol weight: 439.31

Classification
Pesticides > Pesticides > Herbicides > Pyrazole herbicides

Name of this compound: Pyrazolate
KEGG compound C11123
Also called: 4-(2,4-Dichlorobenzoyl)-1,3-dimethyl-5-pyrazolyl p-toluenesulfonate

Cross-references
CAS: 58011-68-0
PubChem: 13305
NIKKAJI: J1.089H
